# ATP-dependent 6-phosphofructokinase (gene PFKA, UniProt B9E7A4, HMDBP13094); also called ATP-PFK, Phosphofructokinase, Phosphohexokinase

Organism: Macrococcoides caseolyticum JCSC5402
EC: 2.7.1.11
Specific function: Catalyzes the phosphorylation of D-fructose 6-phosphate to fructose 1,6-bisphosphate by ATP, the first committing step of glycolysis.
Domains: PFK (PF00365)

## Pathways
Biosynthesis of amino acids (map01230); Biosynthesis of secondary metabolites (map01110); Carbon metabolism (map01200); Fructose and mannose metabolism (map00051); Galactose metabolism (map00052); glycolysis; Glycolysis / Gluconeogenesis (map00010); Methane metabolism (map00680); Microbial metabolism in diverse environments (map01120); Pentose phosphate pathway (map00030); RNA degradation (map03018)

## Gene Ontology
Biological process: fructose 6-phosphate metabolic process
Cellular component: cytoplasm
Molecular function: metal ion binding; ATP binding; 6-phosphofructokinase activity

## References
PMID 19074389